Complex: Grik2-Grik5 complex
Organism: Rattus norvegicus
Source: CORUM 5.0

Subunits:
- Grik2
- Grik5